Pathway: glycine biosynthesis
Organism: Granulibacter bethesdensis (strain ATCC BAA-1260 / CGDNIH1)

Class: Amino-acid biosynthesis

Sub-pathway: glycine from L-serine
Step 1 of 1: Serine hydroxymethyltransferase, gene glyA (GbCGDNIH1_1008), UniProt Q0BTE6, EC 2.1.2.1
  (6R)-5,10-methylene-5,6,7,8-tetrahydrofolate + glycine + H2O = (6S)-5,6,7,8-tetrahydrofolate + L-serine [RHEA:15481]
  Cofactors: pyridoxal 5'-phosphate
  Location: Cytoplasm
  Function: Catalyzes the reversible interconversion of serine and glycine with tetrahydrofolate (THF) serving as the one-carbon carrier. This reaction serves as the major source of one-carbon groups required for the biosynthesis of purines, thymidylate, methionine, and other important biomolecules. Also exhibits THF-independent aldolase activity toward beta-hydroxyamino acids, producing glycine and aldehydes, via a retro-aldol mechanism.
  Evidence for the pathway: by sequence model
